Drug: Menfegol (JAN/INN)
KEGG drug D01746

Properties
* Formula: C16H24O(C2H4O)n

Efficacy
* Contraceptive

Classification
* Classification of Japanese OTC drugs > Drugs for women > 50 Contraceptives
* Risk category of Japanese OTC drugs > Third-class OTC drugs > Inorganic and organic chemicals > Menfegol

Cross-references
* CAS: 57821-32-6
* PubChem: 7848809
* ChEBI: 31817
